MNXR160197: reaction in the MetaNetX namespace

Reaction: octanoyl-CoA + acetyl-CoA = 3-oxo-dodecanoyl-coa + CoA
Not balanced or not checked.
Compounds:
- octanoyl-CoA (MNXM1093479; chebi:57386), C29H46N7O17P3S, charge -4, SMILES CCCCCCCC(=O)SCCNC(=O)CCNC(=O)[C@H](O)C(C)(C)COP(=O)([O-])OP(=O)([O-])OC[C@H]1O[C@@H](N2C=NC3=C2N=CN=C3N)[C@H](O)[C@@H]1OP(=O)([O-])[O-]
- acetyl-CoA (MNXM1104266; chebi:57288), C23H34N7O17P3S, charge -4, SMILES CC(=O)SCCNC(=O)CCNC(=O)[C@H](O)C(C)(C)COP(=O)([O-])OP(=O)([O-])OC[C@H]1O[C@@H](N2C=NC3=C2N=CN=C3N)[C@H](O)[C@@H]1OP(=O)([O-])[O-]
- 3-oxo-dodecanoyl-coa (MNXM1093498; biggM:oxo3deccoa)
- CoA (MNXM727276; chebi:57287), C21H32N7O16P3S, charge -4, SMILES CC(C)(COP(=O)([O-])OP(=O)([O-])OC[C@H]1O[C@@H](N2C=NC3=C2N=CN=C3N)[C@H](O)[C@@H]1OP(=O)([O-])[O-])[C@@H](O)C(=O)NCCC(=O)NCCS

The same reaction in each source database:
- BiGG OX3COA: Acetyl-CoA + Octanoyl-CoA = Coenzyme A + 3-oxo-dodecanoyl-coa
